MNXR206091: reaction in the MetaNetX namespace

Reaction: diglyceride + CoA = R total Coenzyme A + monoacylglycerol 2
Not balanced or not checked.

The same reaction in each source database:
- VMH MOGAT: R total Coenzyme A + monoacylglycerol 2 => Coenzyme A + diglyceride
